DUMP biosynthesis in Tolumonas auensis (strain DSM 9187 / NBRC 110442 / TA 4)

Class: Pyrimidine metabolism

Sub-pathway: dUMP from dCTP (dUTP route)
Step 1 of 2: dCTP deaminase, gene dcd (Tola_1528), UniProt C4LEX2, EC 3.5.4.13
  dCTP + H2O + H(+) = dUTP + NH4(+) [RHEA:22680]
  Function: Catalyzes the deamination of dCTP to dUTP.
  Evidence for the pathway: by sequence model
Step 2 of 2: Deoxyuridine 5'-triphosphate nucleotidohydrolase, gene dut (Tola_0185), UniProt C4L816, EC 3.6.1.23
  dUTP + H2O = dUMP + diphosphate + H(+) [RHEA:10248]
  Cofactors: Mg(2+)
  Function: This enzyme is involved in nucleotide metabolism: it produces dUMP, the immediate precursor of thymidine nucleotides and it decreases the intracellular concentration of dUTP so that uracil cannot be incorporated into DNA.
  Evidence for the pathway: by sequence model
